Organism: Oceanobacillus iheyensis (strain DSM 14371 / CIP 107618 / JCM 11309 / KCTC 3954 / HTE831)

Sub-pathway: sulfite from sulfate
Member: Adenosine 5'-phosphosulfate reductase, gene cysH (OB1652), UniProt Q8EQP2, EC 1.8.4.10
  [thioredoxin]-disulfide + sulfite + AMP + 2 H(+) = adenosine 5'-phosphosulfate + [thioredoxin]-dithiol [RHEA:21976]
  Cofactors: [4Fe-4S] cluster
  Location: Cytoplasm
  Function: Catalyzes the formation of sulfite from adenosine 5'-phosphosulfate (APS) using thioredoxin as an electron donor.
  Evidence for the pathway: by sequence model
Step 1 of 3: Sulfate adenylyltransferase, gene sat (OB1659), UniProt Q8EQN5, EC 2.7.7.4
  sulfate + ATP + H(+) = adenosine 5'-phosphosulfate + diphosphate [RHEA:18133]
  Evidence for the pathway: by sequence model
Step 2 of 3: Adenylyl-sulfate kinase, gene cysC (OB1661), UniProt Q8EQN3, EC 2.7.1.25
  adenosine 5'-phosphosulfate + ATP = 3'-phosphoadenylyl sulfate + ADP + H(+) [RHEA:24152]
  Evidence for the pathway: by sequence model

Sub-pathway: hydrogen sulfide from sulfite (NADPH route)
Step 1 of 1: Sulfite reductase [NADPH] hemoprotein beta-component, gene cysI (OB1654), UniProt Q8EQP0, EC 1.8.1.2
  hydrogen sulfide + 3 NADP(+) + 3 H2O = sulfite + 3 NADPH + 4 H(+) [RHEA:13801]
  Cofactors: siroheme, [4Fe-4S] cluster
  Function: Component of the sulfite reductase complex that catalyzes the 6-electron reduction of sulfite to sulfide. This is one of several activities required for the biosynthesis of L-cysteine from sulfate.
  Evidence for the pathway: by sequence model

Pathway: hydrogen sulfide biosynthesis (sulfur metabolism) in Oceanobacillus iheyensis (strain DSM 14371 / CIP 107618 / JCM 11309 / KCTC 3954 / HTE831).
